Organism: Nostoc sp. (strain PCC 7120 / SAG 25.82 / UTEX 2576)

Sub-pathway: (S)-dihydroorotate from bicarbonate
Step 1 of 3: Carbamoyl phosphate synthase small chain, gene carA (alr1155), UniProt Q8YXQ7, EC 6.3.5.5
  hydrogencarbonate + L-glutamine + 2 ATP + H2O = carbamoyl phosphate + L-glutamate + 2 ADP + phosphate + 2 H(+) [RHEA:18633]
  L-glutamine + H2O = L-glutamate + NH4(+) [RHEA:15889]
  Function: Small subunit of the glutamine-dependent carbamoyl phosphate synthetase (CPSase). CPSase catalyzes the formation of carbamoyl phosphate from the ammonia moiety of glutamine, carbonate, and phosphate donated by ATP, constituting the first step of 2 biosynthetic pathways, one leading to arginine and/or urea and the other to pyrimidine nucleotides. The small subunit (glutamine amidotransferase) binds and cleaves glutamine to supply the large subunit with the substrate ammonia.
  Evidence for the pathway: by sequence model
Step 1 of 3: Carbamoyl phosphate synthase large chain, gene carB (alr3809), UniProt Q8YQL2, EC 6.3.4.16, 6.3.5.5
  hydrogencarbonate + L-glutamine + 2 ATP + H2O = carbamoyl phosphate + L-glutamate + 2 ADP + phosphate + 2 H(+) [RHEA:18633]
  hydrogencarbonate + NH4(+) + 2 ATP = carbamoyl phosphate + 2 ADP + phosphate + 2 H(+) [RHEA:18029]
  Cofactors: Mg(2+), Mn(2+)
  Function: Large subunit of the glutamine-dependent carbamoyl phosphate synthetase (CPSase). CPSase catalyzes the formation of carbamoyl phosphate from the ammonia moiety of glutamine, carbonate, and phosphate donated by ATP, constituting the first step of 2 biosynthetic pathways, one leading to arginine and/or urea and the other to pyrimidine nucleotides. The large subunit (synthetase) binds the substrates ammonia (free or transferred from glutamine from the small subunit), hydrogencarbonate and ATP and carries out an ATP-coupled ligase reaction, activating hydrogencarbonate by forming carboxy phosphate which reacts with ammonia to form carbamoyl phosphate.
  Evidence for the pathway: by sequence model
Step 2 of 3: Aspartate carbamoyltransferase catalytic subunit, gene pyrB (all1681), UniProt Q8YWD2, EC 2.1.3.2
  carbamoyl phosphate + L-aspartate = N-carbamoyl-L-aspartate + phosphate + H(+) [RHEA:20013]
  Function: Catalyzes the condensation of carbamoyl phosphate and aspartate to form carbamoyl aspartate and inorganic phosphate, the committed step in the de novo pyrimidine nucleotide biosynthesis pathway.
  Evidence for the pathway: by sequence model

Sub-pathway: orotate from (S)-dihydroorotate (quinone route)
Step 1 of 1: Dihydroorotate dehydrogenase (quinone), gene pyrD (all4272), UniProt Q8YPC6, EC 1.3.5.2
  (S)-dihydroorotate + a quinone = orotate + a quinol [RHEA:30187]
  Cofactors: FMN
  Location: Cell membrane; Peripheral membrane protein
  Evidence for the pathway: by sequence model

Sub-pathway: UMP from orotate
Step 1 of 2: Orotate phosphoribosyltransferase, gene pyrE (alr5099), UniProt Q8YM41, EC 2.4.2.10
  orotidine 5'-phosphate + diphosphate = orotate + 5-phospho-alpha-D-ribose 1-diphosphate [RHEA:10380]
  Cofactors: Mg(2+)
  Evidence for the pathway: by sequence model
Step 1 of 2: Bifunctional enzyme PyrF/PyrE, gene pyrFE (alr2945), UniProt Q8YSY4, EC 4.1.1.23, 2.4.2.10
  orotidine 5'-phosphate + H(+) = UMP + CO2 [RHEA:11596]
  orotidine 5'-phosphate + diphosphate = orotate + 5-phospho-alpha-D-ribose 1-diphosphate [RHEA:10380]
  Cofactors: Mg(2+)
  Function: Catalyzes the transfer of a ribosyl phosphate group from 5-phosphoribose 1-diphosphate to orotate, leading to the formation of orotidine monophosphate (OMP).
  Function: Catalyzes the decarboxylation of orotidine monophosphate (OMP) to uridine monophosphate (UMP).
Step 2 of 2: Orotidine 5'-phosphate decarboxylase, gene pyrF (alr2983), UniProt P58639, EC 4.1.1.23
  orotidine 5'-phosphate + H(+) = UMP + CO2 [RHEA:11596]
  Evidence for the pathway: by sequence model
Step 2 of 2: Bifunctional enzyme PyrF/PyrE, gene pyrFE (alr2945), UniProt Q8YSY4, EC 4.1.1.23, 2.4.2.10
  orotidine 5'-phosphate + H(+) = UMP + CO2 [RHEA:11596]
  orotidine 5'-phosphate + diphosphate = orotate + 5-phospho-alpha-D-ribose 1-diphosphate [RHEA:10380]
  Cofactors: Mg(2+)

Pathway: UMP biosynthesis via de novo pathway (pyrimidine metabolism) in Nostoc sp. (strain PCC 7120 / SAG 25.82 / UTEX 2576).
